catenulipeptin biosynthetic gene cluster from Catenulispora acidiphila DSM 44928 (MIBiG BGC0000501)

Organism: Catenulispora acidiphila DSM 44928 (NCBI taxon 479433)
Biosynthetic class: ribosomal, RiPP (RiPP type Lanthipeptide)
Locus: CP001700.1, positions 4809160-4816367. Evidence linking the locus to the compound: Enzymatic assays
Annotation: completeness complete, quality questionable.

Compounds
- catenulipeptin: C99H152N32O34S2, 2397.0590 Da; SMILES CC[C@H](C)[C@@H]1NC(=O)CNC(=O)[C@H](C[C@@]2(CSC[C@H](NC(=O)[C@H](CC(C)C)NC(=O)[C@H](CC(C)C)NC2=O)C(=O)N[C@@H](CC(O)=O)C(=O)N[C@@H](CC(C)C)C(O)=O)NC1=O)NC(=O)[C@H](CC1=CN=CN1)NC(=O)CNC(=O)[C@H](CC(N)=O)NC(=O)[C@@H]1CSC[C@@]2(C[C@H](NC(=O)[C@H](CC(O)=O)NC(=O)CNC(=O)CNC(=O)CNC(=O)CNC(=O)[C@H](CC3=CN=CN3)NC(=O)CN)C(=O)NCC(=O)N[C@@H](CC(C)C)C(=O)N2)C(=O)N[C@@H](C(C)C)C(=O)N[C@@H]([C@@H](C)O)C(=O)NCC(=O)N1; database ids npatlas:NPA07476

Genes, in cluster order
- aciKC (Caci_4239, ACU73103.1; 870 aa, + strand): serine/threonine protein kinase. role: scaffold biosynthesis (shown by activity assay); domains micKC, Pkinase, LANC_like
- aciA (Caci_4240, ACU73104.1; 51 aa, + strand): precursor. role: precursor biosynthesis (shown by activity assay)
- Caci_4241 (ACU73105.1; 241 aa, - strand): hypothetical protein
- aciT1 (Caci_4242, ACU73106.1; 546 aa, + strand): ABC transporter related. role: transport
- aciT2 (Caci_4243, ACU73107.1; 609 aa, + strand): ABC transporter related. role: transport

References: PMID 22725258